A KEGG ortholog group

## Pathways
* Cytokine-cytokine receptor interaction (map04060)
* PI3K-Akt signaling pathway (map04151)
* JAK-STAT signaling pathway (map04630)
* Hematopoietic cell lineage (map04640)
* IL-17 signaling pathway (map04657)
* Th1 and Th2 cell differentiation (map04658)
* Th17 cell differentiation (map04659)
* T cell receptor signaling pathway (map04660)
* Fc epsilon RI signaling pathway (map04664)
* Intestinal immune network for IgA production (map04672)
* Leishmaniasis (map05140)
* Pathways in cancer (map05200)
* Asthma (map05310)
* Autoimmune thyroid disease (map05320)
* Inflammatory bowel disease (map05321)
* Allograft rejection (map05330)

## Diseases
* Asthma (H00079)

## Functional classification
* KEGG Orthology (KO) > Brite Hierarchies > Protein families: signaling and cellular processes > Cytokines and neuropeptides
* KEGG Orthology (KO) > Brite Hierarchies > Protein families: signaling and cellular processes > Glycosaminoglycan binding proteins
* Cytokines and neuropeptides > Cytokines > Interleukins
* Glycosaminoglycan binding proteins > Heparan sulfate / Heparin > Cytokines

This ortholog is interleukin 4.
KEGG ortholog K05430
Symbol: IL4

## Genes in model organisms
* Homo sapiens (human): IL4
* Mus musculus (house mouse): Il4
* Rattus norvegicus (rat): Il4
* Danio rerio (zebrafish): il4

## Cross-references
* GO: 0005136

## References
* Arai N et al. Complete nucleotide sequence of the chromosomal gene for human IL-4 and its expression. J Immunol 142:274-82 (1989) PMID:2535858
